# GDF11-FST288 complex

Organism: Homo sapiens
Source: CORUM
Cell line: in vitro system with human mature GDF11
Purification: affinity chromatography technology; x-ray crystallography
Reference: PMID 28257634

GDF11 forms a complex with follistatin 288 (FS288), the short isoform of follistatin (PMID: 28257634).

Subunits (2):
- GDF11 (growth differentiation factor 11): Growth/differentiation factor 11
- FST (follistatin): Follistatin

Synonyms: GDF11-FS288 complex
Functions: transforming growth factor beta receptor signaling pathway; cytokine-mediated signaling pathway; regulation of SMAD protein signal transduction
